tdp2b (ZFIN:ZDB-GENE-050816-1)
Organism: Danio rerio
Type: Gene Ontology causal activity model

Annotated activities:
- tdp2b has DNA binding [direct assay: PMID 23104058]
- tdp2b acts causally upstream of or within gastrulation [mutant phenotype: PMID 18039968]
- tdp2b acts causally upstream of or within convergent extension involved in gastrulation [mutant phenotype: PMID 18039968]
- tdp2b acts causally upstream of or within negative regulation of transforming growth factor beta receptor signaling pathway [mutant phenotype: PMID 18039968]
- tdp2b acts causally upstream of or within determination of left/right symmetry [mutant phenotype: PMID 18039968]
- tdp2b has tyrosyl-DNA phosphodiesterase activity [direct assay: PMID 29574079]